# Epelsiban (USAN)
KEGG drug D10117

Properties:
- Formula: C30H38N4O4
- Exact mass: 518.2893
- Mol weight: 518.65

Efficacy:
- Oxytocin receptor antagonist

Targets:
- OXTR

Pathways of the targets:
- Calcium signaling pathway (hsa04020)
- Neuroactive ligand-receptor interaction (hsa04080)

Classification:
- Target-based classification of drugs > G Protein-coupled receptors > Rhodopsin family > Oxytocin > OXTR

Comment:
- Treatment of premature ejaculation
- Chemical structure group: DG01543

Cross-references:
- CAS: 872599-83-2
- PubChem: 135626835
- ChEBI: 177448
- LigandBox: D10117
